MNXR158371: Ceramidase

Reaction: Fatty-Acid-Ld-Sm-Pool + sphinganine = Dihydroceramide (homo sapiens) + H2O
Not balanced or not checked.

The same reaction in each source database:
- BiGG HMR_0753 (Ceramidase): Sphinganine C18H40NO2 + Fatty-Acid-Ld-Sm-Pool = H+ + H2O H2O + Dihydroceramide (homo sapiens)
